pyridoxaloxime
Homo sapiens, Comparative Toxicogenomics Database, MeSH C028073

Interactions in context:
- pyridoxaloxime analog binds to and results in decreased activity of ACHE protein (PMID 27693733)
- pyridoxaloxime analog inhibits the reaction [Paraoxon results in decreased activity of ACHE protein] (PMID 27693733)
- pyridoxaloxime analog inhibits the reaction [VX-agent results in decreased activity of ACHE protein] (PMID 27693733)
- pyridoxaloxime analog binds to and results in decreased activity of BCHE protein (PMID 27693733)
- pyridoxaloxime analog inhibits the reaction [Paraoxon results in decreased activity of BCHE protein] (PMID 27693733)
- pyridoxaloxime analog inhibits the reaction [VX-agent results in decreased activity of BCHE protein] (PMID 27693733)
